Subunit: CDH17
Organism: Homo sapiens

Complexes listed under this subunit:
- CDH17 x2 [PDB; PDB:7cym, PDB:6ulm, PDB:7ev1]